Organism: Homo sapiens
Source: DisGeNet, disease

Members (5):
1. IFT122, IFT43, IFT52, WDR19, WDR35

Category: Cranioectodermal Dysplasia